Caption: Biofilm Formation Pathway using KEGG pathway mapping for E. coli. Proteins encoded by bacterial genome regions that revealed miRNA target matches are colored in pink.
Paper: Common miRNA Patterns of Alzheimer’s Disease and Parkinson’s Disease and Their Putative Impact on Commensal Gut Microbiota. Charlotte Hewel, et al. Front Neurosci. 2019;13:113. PMC6411762, FIGURE 6
Pathway figure: Biofilm Formation Pathway using KEGG pathway mapping for E
